Reaction: GDP (MNXM1103285) + 1,3-beta-D-Galactosyl-(alpha-1,2-L-fucosyl)-N-acetyl-D-galactosamine (MNXM165421) = D-galactosyl-N-acetyl-beta-D-galactosamine (MNXM1107921) + GDP-L-fucose (MNXM1364175)
Not balanced or not checked.
Compounds:
- GDP (MNXM1103285; chebi:58189), C10H12N5O11P2, charge -3, SMILES NC1=NC2=C(N=CN2[C@@H]2O[C@H](COP(=O)([O-])OP(=O)([O-])[O-])[C@@H](O)[C@H]2O)C(=O)N1
- 1,3-beta-D-Galactosyl-(alpha-1,2-L-fucosyl)-N-acetyl-D-galactosamine (MNXM165421; sabiorkM:29713)
- D-galactosyl-N-acetyl-beta-D-galactosamine (MNXM1107921; chebi:18113), C14H25NO11, charge 0, SMILES CC(=O)N[C@@H]1[C@@H](OC2O[C@H](CO)[C@H](O)[C@H](O)[C@H]2O)[C@@H](O)[C@@H](CO)O[C@H]1O
- GDP-L-fucose (MNXM1364175; chebi:17009), C16H25N5O15P2, charge 0, SMILES C[C@@H]1OC(OP(=O)(O)OP(=O)(O)OC[C@H]2O[C@@H](N3C=NC4=C3N=C(N)NC4=O)[C@H](O)[C@@H]2O)[C@@H](O)[C@H](O)[C@@H]1O

The same reaction in each source database:
- SABIO-RK: GDP-L-fucose + D-Galactosyl-3-N-acetyl-beta-D-galactosamine = GDP + 1,3-beta-D-Galactosyl-(alpha-1,2-L-fucosyl)-N-acetyl-D-galactosamine

Names: type 2 galactoside alpha-(1,2)-fucosyltransferase; type 1 galactoside alpha-(1,2)-fucosyltransferase
EC numbers: 2.4.1.344 (type 2 galactoside alpha-(1,2)-fucosyltransferase); 2.4.1.69 (type 1 galactoside alpha-(1,2)-fucosyltransferase)
Source identifiers: SABIO-RK 14000
MetaNetX MNXR132529
